Reaction: UDP-D-glucose + Quercetin 3-O-glucoside <-> UDP + Quercetin 3-O-beta-D-glucosyl-(1->2)-beta-D-glucoside (SABIO-RK)